# StAR-related lipid transfer protein 4/5/6
KEGG ortholog K28429
Symbol: STARD4_5_6

Genes in model organisms
- Homo sapiens (human): STARD4, STARD6, STARD5
- Rattus norvegicus (rat): Stard6, Stard4, Stard5
